Pathway: glycolysis
Organism: Geotalea uraniireducens (strain Rf4) (Geobacter uraniireducens)

Class: Carbohydrate degradation

Sub-pathway: D-glyceraldehyde 3-phosphate and glycerone phosphate from D-glucose
Step 2 of 4: Glucose-6-phosphate isomerase, gene pgi (Gura_3752), UniProt A5G7Y7, EC 5.3.1.9
  alpha-D-glucose 6-phosphate = beta-D-fructose 6-phosphate [RHEA:11816]
  Location: Cytoplasm
  Evidence for the pathway: by sequence model

Sub-pathway: D-glyceraldehyde 3-phosphate from glycerone phosphate
Step 1 of 1: Triosephosphate isomerase, gene tpiA (Gura_2059), UniProt A5G381, EC 5.3.1.1
  D-glyceraldehyde 3-phosphate = dihydroxyacetone phosphate [RHEA:18585]
  Location: Cytoplasm
  Function: Involved in the gluconeogenesis. Catalyzes stereospecifically the conversion of dihydroxyacetone phosphate (DHAP) to D-glyceraldehyde-3-phosphate (G3P).
  Evidence for the pathway: by sequence model

Sub-pathway: pyruvate from D-glyceraldehyde 3-phosphate
Step 2 of 5: Phosphoglycerate kinase, gene pgk (Gura_2060), UniProt A5G382, EC 2.7.2.3
  (2R)-3-phosphoglycerate + ATP = (2R)-3-phospho-glyceroyl phosphate + ADP [RHEA:14801]
  Location: Cytoplasm
  Evidence for the pathway: by sequence model
Step 4 of 5: Enolase, gene eno (Gura_1780), UniProt A5GEW5, EC 4.2.1.11
  (2R)-2-phosphoglycerate = phosphoenolpyruvate + H2O [RHEA:10164]
  Cofactors: Mg(2+)
  Location: Cytoplasm. Secreted. Cell surface
  Function: Catalyzes the reversible conversion of 2-phosphoglycerate (2-PG) into phosphoenolpyruvate (PEP). It is essential for the degradation of carbohydrates via glycolysis.
  Evidence for the pathway: by sequence model
